2-Chloro-p-cresol (cpd10914) in ModelSEED biochemistry

formula C7H7ClO, charge 0, mass 142.0; SMILES Cc1ccc(O)c(Cl)c1; InChIKey AQJFATAFTQCRGC-UHFFFAOYSA-N

Synonyms: 2-Chloro-4-methylphenol; 2-chloro-4-methylphenol

KEGG C15220; MetaCyc CPD-10649

Formed in:
- O2 + 2-Oxoglutarate + 2-chloro-4-methyl-phenoxyacetate => CO2 + Succinate + Glyoxalate + 2-Chloro-p-cresol (rxn25920, EC 1.14.11.-)
Consumed in:
- NADPH + O2 + H+ + 2-Chloro-p-cresol => H2O + NADP + 3-chloro-5-methylcatechol (rxn25919, EC 1.14.13.20)